Operon: xylE
Species: Escherichia coli K-12 MG1655
Database: RegulonDB 14.5
Location: 4240779-4242254, reverse strand
Promoter sequences: the transcription start is the capital letter

Genes in order:
1. xylE (b4031): D-xylose:H+ symporter

Transcription units:
- xylE, from promoter xylEp (sigma70), start -37 from xylE, sequence gtaaacgcattgtaaaaaatgataattgccttaactgcctgacaattccaacatcaatgcActgataaaagatcagaatgg; activated by CRP-cyclic-AMP, XylR-α-D-xylopyranose; ends at a mapped terminator. Weak evidence, PMID 29728462.
